EC 3.4.24.40: serralysin

Reaction catalysed:
- Preferential cleavage of bonds with hydrophobic residues in P1'
Other names: Escherichia freundii proteinase; Pseudomonas aeruginosa alkaline protease; Serratia marcescens extracellular proteinase
Comments:
- An extracellular endopeptidase from Pseudomonas aeruginosa, Escherichia freundii, Serratia marcescens and Erwinia chrysanthemi.
- There is broad specificity in cleavage of the insulin B chain, with some species variations.
- The pH optimum for digesting various proteins is about 9-10.
- Belongs to peptidase family M10A.
- Formerly EC 3.4.24.4.
Class: Hydrolases (EC 3.-.-.-) > Acting on peptide bonds (peptidases) (EC 3.4.-.-) > Metalloendopeptidases (EC 3.4.24.-)
Cofactors recorded on its proteins: Ca(2+) (12), Zn(2+) (12)

Swiss-Prot proteins (12 in 8 organisms):
- Dickeya chrysanthemi (Pectobacterium chrysanthemi) (Erwinia chrysanthemi): prtA (Q07295), prtB (P16316), prtC (P16317), prtG (Q07162), prtC (P19144)
- Photorhabdus laumondii subsp. laumondii (strain DSM 15139 / CIP 105565 / TT01) (Photorhabdus luminescens subsp. laumondii): prtA (Q7N8R3)
- Photorhabdus luminescens (Xenorhabdus luminescens): prtA1 (Q84F70)
- Photorhabdus sp. (strain Az29): prtA (P82115)
- Proteus mirabilis: zapA (Q11137)
- Pseudomonas aeruginosa (strain ATCC 15692 / DSM 22644 / CIP 104116 / JCM 14847 / LMG 12228 / 1C / PRS 101 / PAO1): aprA (Q03023)
- Serratia marcescens: P23694
- Serratia marcescens (strain ATCC 21074 / E-15): P07268
